# Operon: Arsenical Resistance (SMP0002226, PW002294)

Organism: Escherichia coli
Category: Protein Pathway / Gene Regulatory; Cellular Response

## Reactions and transport
1. RNA polymerase sigma 70 (rpoC, rpoB, rpoA, rpoD) => RNA polymerase sigma 70 (rpoC, rpoB, rpoA, rpoD) (the change is not specified)
2. RNA polymerase sigma 70 (rpoC, rpoB, rpoA, rpoD) => Promoter + RNA polymerase sigma 70 (rpoC, rpoB, rpoA, rpoD)

## Proteins
DNA-directed RNA polymerase subunit beta (rpoB, P0A8V2); DNA-directed RNA polymerase subunit beta' (rpoC, P0A8T7); RNA polymerase, sigma 70 (sigma D) factor (rpoD, P00579); DNA-directed RNA polymerase subunit alpha (rpoA, P0A7Z4)

## Description
The arsRBC operon in E. coli contains three genes that are involved in the detoxification of arsenite, arsenate and antimonite in the cell. The operon can be repressed by the arsenical resistance operon repressor, encoded by one of the genes in the operon. It binds to the promoter region of the operon, preventing transcription. The first gene, arsR, encodes the arsenical resistance operon repressor, which inhibits the transcription of the operon. However, in the presence of arsenic, arsenate, antimony and bismuth, its repression of the operon is removed, and the genes can be properly transcribed. The second gene, arsB, encodes an arsenical pump membrane protein which likely forms the channel of an arsenite pump that confers arsenical resistance to the cell. The finalg gene in the operon, arsC, encodes arsenate reductase, an enzyme that reduces arsenate to arsenite, creating a molecule that the arsenical pump can move out of the cell.

## References
PMID 12829264, PMID 8764681, PMID 7721697, PMID 14529615, PMID 8576202, PMID 8041620, PMID 9278503